Organism: Mus musculus

Ligands in cell-cell communication lists:
1. A0A0R4J003: listed by OmniPath ligrecextra; stimulation; PMID 21597914, 1646711, 8390245
2. Adcyap1 (Pituitary adenylate cyclase-activating polypeptide): listed by OmniPath ligrecextra; PMID 1335692
3. Calm1 (Calmodulin-1): listed by OmniPath ligrecextra; PMID 32196115, 15670850
4. Sct (Secretin): listed by OmniPath ligrecextra; stimulation; PMID 7782300, 9440501, 32811827, 8579602, 7612008, 33008599

Receptor: H7BX37